Regulon: AraR regulon
Species: Oenococcus oeni PSU-1
Database: RegPrecise 3
Biological process: Arabinose utilization
Effector: Arabinose
Regulator family: GntR/Others
Regulator locus tag: OEOE_0226
Regulog: AraR - Lactobacillaceae
Regulator type: Transcription factor
Regulation mode: repressor
Size: 1 genes in 1 operons
Method: comparative genomics reconstruction; positions are relative to the first gene's start codon

Regulated operons:
Operon araK
  Sites: TTATTTTTACAAAAAATTCA at -192 (score 4.5); AAATTCATACGTAAAACTAA at -179 (score 5); TGATTTATATGTACGAATGT at -149 (score 5)
  araK (OEOE_0227): Ribulokinase (EC 2.7.1.16)
